# hsa-miR-454-3p

Organism: Homo sapiens
Source: DIANA-TarBase

Experimentally supported targets (168):
NFYC, SLC16A7, NABP1, RPS11, FBXO34, C2orf15, VPS35, JARID2, BTBD3, RDH11, MFHAS1, MAP3K9, DDX3Y, ANKIB1, CBFB, MRPL37, CPEB4, MIER1, DICER1, RRAGD, UBC, PCNX1, RBBP8, KCTD10, STAT3,
PLOD2, ATP11B, CSRNP3, PIGS, NDUFA7, UBE4A, BCAT1, AKAP11, DCPS, MB21D2, TIMM23, C6orf62, SMARCAD1, WBP1, SLAIN1, EIF5B, FEZ2, PTER, IL6ST, WDR26, RREB1, PRUNE2, VGLL4, GP2, MAT2B,
BIRC6, IRF1, TBL1XR1, TET2, HELB, CNOT1, OSBP, ENPP5, ZFAT, RAB3GAP2, UBE2W, VHL, NBPF14, ULK2, MDFIC, WIPF2, SYNCRIP, HSPA8, ZNF850, TSPAN3, PDZD11, DGKH, ACADSB, ATP11C, FSD1L,
HCFC2, STK38, ZC3H6, RUNX3, MLLT6, PSTPIP2, SMIM14, CDC5L, ZNF337, KCNQ5, LIPA, ASF1B, SDC4, M6PR, LYPLA1, PRKAA1, ARL6IP1, DZIP3, PIK3R2, CDC42BPA, CBY1, NR2C2, G0S2, ATG16L1, ERP44,
PHAF1, CERT1, OAS3, HADHB, ACSL4, LAMC1, EIF3I, PABPN1, NUCKS1, MTMR9, RAB12, TAOK1, ACBD5, SEPTIN2, ASH1L, MANBAL, KDM2A, MREG, BAG5, OTUD3, KMT2C, DDX5, FAM120A, ARPC2, MBNL3,
ARMCX2, TSC1, TMOD3, BUB1B, UGT8, SLC41A3, CCDC137, SMAD5, SNAP25, PRMT3, GMFB, TRIB1, DDX17, STK4, AMMECR1, TNKS, VPS54, PAN3, LIG4, DEPP1, SMC4, CLCN5, RDX, TRIO, SEC23B,
VEZF1, CLN6, BICD2, PHF20, ZBTB4, ALG13, KLHL20, MTMR4, NKAPD1, DCUN1D3, FOSL1, SERTAD2, BROX, NIBAN1, EXOC5, PDE8A, STX6, MTHFD2
